A compound

Properties:
- Formula: C12H21N2O3PS
- Exact mass: 304.1011
- Mol weight: 304.35

Classification:
- Pesticides > Pesticides > Insecticides > Organophosphorus insecticides

Name of this compound: Diazinon
KEGG compound C14324

Comment:
- Same as: D07856

Cross-references:
- CAS: 333-41-5
- PubChem: 17395324
- ChEBI: 34682
- NIKKAJI: J3.278F
